Text mining of the figure suggests these Homo sapiens genes: TNC, TNNC1, HMOX1, RBPJ, NOTCH1, NOTCH2, NOTCH3, NOTCH4, NEUROD1, TUBB4B

Caption: Potential positive feedback mechanism in gliomas between TNC expression and NOTCH pathway. TNC binds to integrin α2β1 on the glioma cell and upregulates JAG1 expression which interacts with its receptor NOTCH. The interaction results in the release of intracellular domain that translocates to the nucleus to affect NOTCH-dependent transcription by binding to RBPJκ. Moreover, the human TNC promoter contains an RBPJκ-responsive element. Thus, the activation of NOTCH signaling increases TNC expression.
Paper: Matricellular protein tenascin C: Implications in glioma progression, gliomagenesis, and treatment. Zaixiang Fu, et al. Front Oncol. 2022;12:971462. PMC9413079, F2
Pathway figure: Matricellular protein tenascin C: Implications in glioma progression, gliomagenesis, and treatment
